Organism: Dehalococcoides mccartyi (strain CBDB1)

Sub-pathway: L-arginine from L-ornithine and carbamoyl phosphate
Step 2 of 3: Argininosuccinate synthase, gene argG (cbdbA1183), UniProt Q3ZYG0, EC 6.3.4.5
  L-citrulline + L-aspartate + ATP = 2-(N(omega)-L-arginino)succinate + AMP + diphosphate + H(+) [RHEA:10932]
  Location: Cytoplasm
  Evidence for the pathway: by sequence model
Step 3 of 3: Argininosuccinate lyase, gene argH (cbdbA1185), UniProt Q3ZYF9, EC 4.3.2.1
  2-(N(omega)-L-arginino)succinate = fumarate + L-arginine [RHEA:24020]
  Location: Cytoplasm
  Evidence for the pathway: by sequence model

Sub-pathway: L-ornithine and N-acetyl-L-glutamate from L-glutamate and N(2)-acetyl-L-ornithine (cyclic)
Step 1 of 1: Arginine biosynthesis bifunctional protein ArgJ, gene argJ (cbdbA1179), UniProt Q3ZYG4, EC 2.3.1.35, 2.3.1.1
  N(2)-acetyl-L-ornithine + L-glutamate = N-acetyl-L-glutamate + L-ornithine [RHEA:15349]
  L-glutamate + acetyl-CoA = N-acetyl-L-glutamate + CoA + H(+) [RHEA:24292]
  Location: Cytoplasm
  Function: Catalyzes two activities which are involved in the cyclic version of arginine biosynthesis: the synthesis of N-acetylglutamate from glutamate and acetyl-CoA as the acetyl donor, and of ornithine by transacetylation between N(2)-acetylornithine and glutamate.
  Evidence for the pathway: by sequence model

Sub-pathway: N(2)-acetyl-L-ornithine from L-glutamate
Step 1 of 4: Arginine biosynthesis bifunctional protein ArgJ, gene argJ (cbdbA1179), UniProt Q3ZYG4, EC 2.3.1.35, 2.3.1.1
  N(2)-acetyl-L-ornithine + L-glutamate = N-acetyl-L-glutamate + L-ornithine [RHEA:15349]
  L-glutamate + acetyl-CoA = N-acetyl-L-glutamate + CoA + H(+) [RHEA:24292]
  Location: Cytoplasm
  Evidence for the pathway: by sequence model
Step 2 of 4: Acetylglutamate kinase, gene argB (cbdbA1180), UniProt Q3ZYG3, EC 2.7.2.8
  N-acetyl-L-glutamate + ATP = N-acetyl-L-glutamyl 5-phosphate + ADP [RHEA:14629]
  Location: Cytoplasm
  Evidence for the pathway: by sequence model
Step 3 of 4: N-acetyl-gamma-glutamyl-phosphate reductase, gene argC (cbdbA1722), UniProt Q3ZZX5, EC 1.2.1.38
  N-acetyl-L-glutamate 5-semialdehyde + phosphate + NADP(+) = N-acetyl-L-glutamyl 5-phosphate + NADPH + H(+) [RHEA:21588]
  Location: Cytoplasm
  Function: Catalyzes the NADPH-dependent reduction of N-acetyl-5-glutamyl phosphate to yield N-acetyl-L-glutamate 5-semialdehyde.
  Evidence for the pathway: by sequence model

Pathway: L-arginine biosynthesis (amino-acid biosynthesis) in Dehalococcoides mccartyi (strain CBDB1).
